Candidate Homo sapiens genes, from OCR of the figure and alias matching: TGFA, EGFR, ERBB3

Caption: c-Met activates MAP kinase (Raf/Mek/Erk) and PI3K/Akt signaling to induce HCC growth and survival. The PI3K/Akt arm of the c-Met signaling pathway normally suppresses EGFR pathway members (i.e. TGF-α and ErbB3), thus suppressing EGFR pathway activity. Suppression of c-Met signaling leads to loss of PI3K/Akt activity, and thus up-regulation of TGF-α and ErbB3 members of the EGFR signaling pathway. ErbB3 can heterodimerize with ErbB1 (EGFR), forming a potent EGFR receptor. Additionally, EGFR ligand TGF-α stimulates EGFR pathway activation, leading to cancer cell growth and survival. Targeting both EGFR and c-Met suppress pathway cross talk and leads to greater suppression of tumor growth and survival.
Paper: The EGFR/ErbB3 Pathway Acts as a Compensatory Survival Mechanism upon c-Met Inhibition in Human c-Met+ Hepatocellular Carcinoma. Steven N. Steinway, et al. PLoS One. 2015;10(5):e0128159. PMC4441360, F6
Pathway figure: EGFR/ErbB3 Pathway Acts as a Compensatory Survival Mechanism upon c-Met Inhibition in Human c-Met+ Hepatocellular Carcinoma
